benzoyl-CoA reductase
EC 1.3.7.8
Class: Oxidoreductases > Acting on the CH-CH group of donors > With an iron-sulfur protein as acceptor
Systematic name: cyclohexa-1,5-diene-1-carbonyl-CoA:ferredoxin oxidoreductase (aromatizing, ATP-forming)
Also called: benzoyl-CoA reductase (dearomatizing)

Reaction
- cyclohexa-1,5-diene-1-carbonyl-CoA + oxidized ferredoxin + 2 ADP + 2 phosphate = benzoyl-CoA + reduced ferredoxin + 2 ATP + 2 H2O

Reactions in KEGG
- Acceptor + Ammonia + H2O + 2 Orthophosphate + 2 ADP <=> Hydroxylamine + Reduced acceptor + 2 ATP + 2 H2O (R00283)
- Benzoyl-CoA + Reduced ferredoxin + 2 ATP + 2 H2O <=> Cyclohexa-1,5-diene-1-carbonyl-CoA + Oxidized ferredoxin + 2 Orthophosphate + 2 ADP (R02451)

Substrates
- cyclohexa-1,5-diene-1-carbonyl-CoA; oxidized ferredoxin; ADP; phosphate

Products
- benzoyl-CoA; reduced ferredoxin; ATP; H2O

Pathways
- Benzoate degradation (map00362)
- Metabolic pathways (map01100)
- Microbial metabolism in diverse environments (map01120)

Comment
- An iron-sulfur protein. Requires Mg2+ or Mn2+. Inactive towards aromatic acids that are not CoA esters but will also catalyse the reaction: ammonia + acceptor + 2 ADP + 2 phosphate = hydroxylamine + reduced acceptor + 2 ATP + H2O. In the presence of reduced acceptor, but in the absence of oxidizable substrate, the enzyme catalyses the hydrolysis of ATP to ADP plus phosphate.

Orthologs
- benzoyl-CoA reductase subunit C (bcrC, badD, K04112)
- benzoyl-CoA reductase subunit D (bcrD, badG, K04115)
- benzoyl-CoA reductase subunit A (bcrA, badF, K04114)
- benzoyl-CoA reductase subunit B (bcrB, badE, K04113)

History
- EC 1.3.7.8 created 1999 as EC 1.3.99.15, transferred 2011 to EC 1.3.7.8, modified 2011

References
- Boll M and Fuchs G. Benzoyl-coenzyme A reductase (dearomatizing), a key enzyme of anaerobic aromatic metabolism. ATP dependence of the reaction, purification and some properties of the enzyme from Thauera aromatica strain K172. Eur J Biochem 234:921-33 (1995) PMID:8575453
- Kung JW et al. Reversible biological Birch reduction at an extremely low redox potential. J Am Chem Soc 132:9850-6 (2010) PMID:20578740
